A compound

## Properties
Formula: C13H15N3O3S
Exact mass: 293.0834
Mol weight: 293.34

## Reactions
Indole-3-acetaldehyde oxime + L-Cysteine + NADPH + Oxygen + H+ <=> this compound + NADP+ + 2 H2O (R08168, EC 1.14.14.45)
this compound + H2O <=> Indolylmethylthiohydroximate + Pyruvate + Ammonia (R08170, EC 4.4.1.-)
Indole-3-acetaldoxime N-oxide + L-Cysteine <=> this compound + H2O (R08608)

## Pathways
Metabolic pathways (map01100)
2-Oxocarboxylic acid metabolism (map01210)

## Modules
Glucosinolate biosynthesis, tryptophan => glucobrassicin (M00370)

The compound described above: S-(Indolylmethylthiohydroximoyl)-L-cysteine
KEGG compound C16518

## Cross-references
PubChem: 51090847
ChEBI: 80546
J-GLOBAL: J2.803.444J
